Pathway figure: Functional pathway analysis
Paper: Multinutrient Supplementation in Children With ADHD Reduced Pro- and Anti-Inflammatory Immune Factors in the MADDY Randomized Controlled Trial. Jennifer M. Loftis, et al. J Atten Disord. 2026 Jun;30(6). PMC12959162, F2
Automatic matches of the figure's words to Homo sapiens gene names (unchecked): IL4, IL13, IL5, IL6, SPACA9, SPG21

Caption: Functional pathway analysis. Common pathways of Th2 cytokines IL-4, IL-5, IL-6, and IL-13 that were found to have a significantly greater reduction in the multinutrient group versus the placebo group. IL-4 plays a large part in B cell activation, mast cell release, and induces monocytes to differentiate into dendrites and ultimately macrophages. IL-5 stimulates eosinophil growth and differentiation. IL-6 activates the HPA-axis, promotes B- and T-cell growth and regulates neuron development by stimulating differentiation of stem cells. IL-13 inhibits macrophage inflammatory cytokine production, and B-cell growth and development
